Organism: Homo sapiens
Category: Metabolite Pathway / Drug Action

Summary:
Sotalol is a beta-adrenergic receptor antagonist, which is a treatment regimen for heart failure such as abnormal heart rhythms. Sotalol inhibits response to adrenergic stimuli by competitively blocking β1-adrenergic receptors within the myocardium and β2-adrenergic receptors within bronchial and vascular smooth muscle. The electrophysiologic effects of sotalol may be due to its selective inhibition of the rapidly activating component of the potassium channel involved in the repolarization of cardiac cells.

Steps:
1. Transport: 3 Sodium [Extracellular Space] + Calcium [Cytosol] => Calcium [Extracellular Space] + 3 Sodium [Cytosol]; transporter: Sodium/calcium exchanger 1 (SLC8A1)
2. Transport: Potassium [Cytosol] => Potassium [Extracellular Space]; transporter: Potassium channel subfamily K member 1 (KCNK1), ATP-sensitive inward rectifier potassium channel (IKATP) (KCNJ8, ABCC8, KCNJ11, ABCC9), Voltage-gated rapid delayed rectifying potassium channel (IKr) (KCNE2, KCNH2, ALG10B), Inward rectifier potassium channel (IK1) (KCNJ2, KCNJ4), Voltage-gated slow delayed rectifying potassium channel (IK5) (KCNQ1, KCNE1), Voltage-gated ultra rapid delayed rectifying potassium channel (DLG1, KCNA5), Voltage-gated rapidly activating transient outward delayed rectifying potassium channel (IKto) (KCNIP2, KCND3), Acetylcholine-activated potassium channel (IKACh) (KCNJ5, KCNJ3)
3. Transport: Sodium [Extracellular Space] + Potassium [Cytosol] => Sodium [Cytosol] + Potassium [Extracellular Space]; transporter: Potassium/sodium hyperpolarization-activated cyclic nucleotide-gated channel 4 (HCN4)
4. Transport: 3 Sodium [Cytosol] + 2 Potassium [Extracellular Space] => 3 Sodium [Extracellular Space] + 2 Potassium [Cytosol]; transporter: Sodium/potassium ATPase (ATP1B2, ATP1A1, ATP1B1, FXYD2, ATP1A4, ATP1A2, ATP1B3, ATP1A3)
5. Transport: Sodium [Extracellular Space] => Sodium [Cytosol]; transporter: Voltage-gated sodium channel (INa) (SCN5A, SNTB1, SNTB2, SNTA1)
6. Transport: Calcium [Extracellular Space] => Calcium [Cytosol]; transporter: Voltage-gated T-type calcium channel (ICaT) (CACNA1G, CACNA1H), Voltage-depenent L-type calcium channel (CACNA2D2, CACNB1, CACNA1C)
7. Transport: Calcium [Cytosol] => Calcium [sarcoplasmic reticulum]; transporter: Ryanodine receptor 2 (RYR2)
8. Adenosine triphosphate [Cardiomyocyte, Cytosol] + Water [Cardiomyocyte, Cytosol] + Calcium [Cardiomyocyte, Cytosol] => Adenosine diphosphate [Cardiomyocyte, Cytosol] + Phosphate [Cardiomyocyte, Cytosol] + Calcium [Cardiomyocyte, sarcoplasmic reticulum]; catalyst: Sarcoplasmic/endoplasmic reticulum calcium ATPase 2 (ATP2A2) in sarcoplasmic reticulum; EC 3.6.3.8
9. Troponin + Calcium => Calcium_Troponin; in Cytoplasm

Regulation:
Inhibition (-): Sotalol; Sotalol inhibition of Beta-1adrenergic receptor; Beta-1 adrenergic receptor (ADRB1)
Activation (+): cAMP-dependent protein kinase catalytic subunit alpha (PRKACA) [Cytosol]; cAMP-dependent protein kinase type I-alpha regulatory subunit (PRKAR1A) [Cytosol]; G-protein signalling cascade; Beta-1 adrenergic receptor (ADRB1) [Cell Membrane]
Activation (+): cAMP-dependent protein kinase catalytic subunit alpha (PRKACA) [Cytosol]; cAMP-dependent protein kinase catalytic subunit alpha activates Voltage-depenent L-type calcium channel; Voltage-depenent L-type calcium channel (CACNA2D2, CACNA1C, CACNB1) [Cell Membrane]
Activation (+): cAMP-dependent protein kinase catalytic subunit alpha (PRKACA) [Cytosol]; cAMP-dependent protein kinase catalytic subunit alpha activates Ryanodine receptor 2; Ryanodine receptor 2 (RYR2) [sarcoplasmic reticulum]
Activation (+): Calcium [Cytosol]; Calcium activates Ryanodine receptor 2; Ryanodine receptor 2 (RYR2) [sarcoplasmic reticulum]
Activation (+): G-protein signalling cascade; Muscarinic acetylcholine receptor M2 (CHRM2) [Cell Membrane]; Acetylcholine-activated potassium channel (IKACh) (KCNJ5, KCNJ3)
Inhibition (-): Cardiac phospholamban inhibits Sarcoplasmic/endoplasmic reticulum calcium ATPase 2; Sarcoplasmic/endoplasmic reticulum calcium ATPase 2 (ATP2A2); Cardiac phospholamban (PLN) [sarcoplasmic reticulum]
[Calcium:Troponin] activates (+) Tropomyosin (TPM1, TPM2)

Linked pathways:
Sotalol inhibition of Beta-1adrenergic receptor; Muscle Contraction via Tropomyosin; G-protein signalling cascade; Cardiac phospholamban inhibits Sarcoplasmic/endoplasmic reticulum calcium ATPase 2; cAMP-dependent protein kinase catalytic subunit alpha activates Voltage-depenent L-type calcium channel; cAMP-dependent protein kinase catalytic subunit alpha activates Ryanodine receptor 2; Calcium activates Ryanodine receptor 2

Proteins:
Sodium/potassium-transporting ATPase subunit alpha-3 (ATP1A3, P13637); Ryanodine receptor 2 (RYR2, Q92736); ATP-binding cassette sub-family C member 8 (ABCC8, Q09428); Sodium channel protein type 5 subunit alpha (SCN5A, Q14524); ATPase, (Na+)/K+ transporting, beta 4 polypeptide (B7ZKV8); Sodium/potassium-transporting ATPase subunit gamma (FXYD2, P54710); Beta-1-syntrophin (SNTB1, Q13884); Troponin; ATP-binding cassette sub-family C member 9 (ABCC9, O60706); Sodium/potassium-transporting ATPase subunit beta-3 (ATP1B3, P54709); Potassium voltage-gated channel subfamily A member 5 (KCNA5, P22460); Disks large homolog 1 (DLG1, Q12959); Sarcoplasmic/endoplasmic reticulum calcium ATPase 2 (ATP2A2, P16615); Sodium/calcium exchanger 1 (SLC8A1, P32418); Inward rectifier potassium channel 2 (KCNJ2, P63252); Muscarinic acetylcholine receptor M2 (CHRM2, P08172); cAMP-dependent protein kinase catalytic subunit alpha (PRKACA, P17612); Sodium/potassium-transporting ATPase subunit beta-1 (ATP1B1, P05026); Sodium/potassium-transporting ATPase subunit beta-2 (ATP1B2, P14415); Voltage-dependent L-type calcium channel subunit alpha-1C (CACNA1C, Q13936); Potassium voltage-gated channel subfamily H member 2 (KCNH2, Q12809); Beta-2-syntrophin (SNTB2, Q13425); Alpha-1-syntrophin (SNTA1, Q13424); Potassium voltage-gated channel subfamily KQT member 1 (KCNQ1, P51787); Sodium/potassium-transporting ATPase subunit alpha-4 (ATP1A4, Q13733); Cardiac phospholamban (PLN, P26678); Potassium/sodium hyperpolarization-activated cyclic nucleotide-gated channel 4 (HCN4, Q9Y3Q4); Sodium/potassium-transporting ATPase subunit alpha-1 (ATP1A1, P05023); Voltage-dependent calcium channel subunit alpha-2/delta-2 (CACNA2D2, Q9NY47); Voltage-dependent T-type calcium channel subunit alpha-1G (CACNA1G, O43497); ATP-sensitive inward rectifier potassium channel 11 (KCNJ11, Q14654); Voltage-dependent T-type calcium channel subunit alpha-1H (CACNA1H, O95180); Voltage-dependent L-type calcium channel subunit beta-1 (CACNB1, Q02641); Beta-1 adrenergic receptor (ADRB1, P08588); cAMP-dependent protein kinase type I-alpha regulatory subunit (PRKAR1A, P10644); Potassium voltage-gated channel subfamily E member 1 (KCNE1, P15382); Kv channel-interacting protein 2 (KCNIP2, Q9NS61); Potassium voltage-gated channel subfamily E member 2 (KCNE2, Q9Y6J6); G protein-activated inward rectifier potassium channel 1 (KCNJ3, P48549); G protein-activated inward rectifier potassium channel 4 (KCNJ5, P48544); Inward rectifier potassium channel 4 (KCNJ4, P48050); Potassium voltage-gated channel subfamily D member 3 (KCND3, Q9UK17); Potassium channel subfamily K member 1 (KCNK1, O00180); Sodium/potassium-transporting ATPase subunit alpha-2 (ATP1A2, P50993); ATP-sensitive inward rectifier potassium channel 8 (KCNJ8, Q15842); Putative Dol-P-Glc:Glc(2)Man(9)GlcNAc(2)-PP-Dol alpha-1,2-glucosyltransferase (ALG10B, Q5I7T1); Tropomyosin beta chain (TPM2, P07951); Tropomyosin alpha-1 chain (TPM1, P09493)

Metabolites:
Adenosine diphosphate; Adenosine triphosphate; Calcium; Phosphate; Potassium; Sodium; Sotalol; Water

References:
PMID 8691967, PMID 11815381, PMID 15060759, PMID 14872156, PMID 2825170, PMID 10477438, PMID 15164054, PMID 2430951, PMID 7536695, PMID 14702039, PMID 12953268, PMID 1

Pathway: Sotalol Action Pathway (SMP0000660, PW000637)